SAH_riboswitch regulon
Verminephrobacter eiseniae EF01-2, RegPrecise 3

Biological process: Methionine metabolism
Effector: S-adenosylhomocysteine
Regulator family: RF01057
Regulog: SAH_riboswitch - Comamonadaceae
Regulator type: RNA regulatory element
Size: 3 genes in 1 operons
Method: comparative genomics reconstruction; positions are relative to the first gene's start codon

Regulated operons:
Operon ahcY-COG1189-metF
  Element: GCTCCGAGGAGCGTT... at -155 (score 46.2)
  ahcY (Veis_0656): Adenosylhomocysteinase (EC 3.3.1.1)
  COG1189 (Veis_0655): S-adenosyl-L-methionine-dependent ribosomal RNA methyltransferase
  metF (Veis_0654): 5,10-methylenetetrahydrofolate reductase (EC 1.5.1.20)
